HYAL2
Organism: Homo sapiens
Identifier: Q12891
Protein name: Hyaluronidase-2

Regulation collected from pathway and interaction resources:
1. MST1R (Macrophage-stimulating protein receptor) acts on HYAL2 [HPRD, PhosphoPoint; PMID 12676986]
2. Small molecules without a cited paper, each acts on HYAL2: 5743 [CancerDrugsDB]

Intercellular roles and location: cell surface, cell surface enzyme, ecm regulator, extracellular, intracellular, plasma membrane, plasma membrane peripheral, receptor
SignaLink pathways: TGF